# a,a-trehalose:phosphate beta-D-glucosyltransferase
KEGG reaction R06053

[Equation]
Trehalose + Orthophosphate <=> D-Glucose + beta-D-Glucose 1-phosphate

[Compounds]
- Orthophosphate (C00009, H3PO4)
- D-Glucose (C00031, C6H12O6)
- beta-D-Glucose 1-phosphate (C00663, C6H13O9P)

[Enzymes]
- alpha,alpha-trehalose phosphorylase (EC 2.4.1.64)

[Comment]
- Same as: R02727
